epalrestat
Homo sapiens, Comparative Toxicogenomics Database, MeSH C038131

Epalrestat results in increased expression of mRNA:
- HIF1A (PMID 28204799)

Interactions in context:
- epalrestat results in increased cleavage of and results in increased activity of CASP3 protein (PMID 28204799)
- epalrestat affects the localization of and results in increased activity of NFE2L2 protein (PMID 28204799)
- epalrestat inhibits the reaction [SLC22A2 protein results in increased uptake of 4-(4-dimethylaminostyryl)-1-methylpyridinium] (PMID 21599003)
- epalrestat inhibits the reaction [SORD protein mutant form results in increased abundance of Sorbitol] (PMID 32367058)

Effects on cell and tissue processes:
- epalrestat analog results in increased negative regulation of cell population proliferation, in Breast, Cell Line, Tumor (PMID 37257577)
- epalrestat results in increased negative regulation of cell population proliferation, in Breast, Cell Line, Tumor (PMID 37257577)
- epalrestat affects sorbitol metabolic process, in Fibroblasts (PMID 32367058)
